MNXR162910: RXN-14039

Reaction: (13R)-edaxadiene + diphosphate = Tuberculosinyl diphosphate + H2O
Not balanced or not checked.
Compounds:
- (13R)-edaxadiene (MNXM1093253; biggM:isotbsinol_13R)
- diphosphate (MNXM11; chebi:33019), HO7P2, charge -3, SMILES [H]OP(=O)([O-])OP(=O)([O-])[O-]
- Tuberculosinyl diphosphate (MNXM1094244; biggM:tbsinyldp)
- H2O (WATER; mnx:WATER), H2O, charge 0, SMILES [H]O[H]

The same reaction in each source database:
- BiGG TBSNLS3 (RXN-14039): Diphosphate + (13R)-edaxadiene = H2O H2O + Tuberculosinyl diphosphate
